Participants:
- 1-octadecanoyl-2-(10-hydroxyoctadecanoyl)-sn-glycero-3-phospho-L-serine [1-stearoyl,2-(10-hydroxyoctadecanoyl)-sn-glycero-3-phospho-L-serine(1−)]: CHEBI:143088; formula C42H81NO11P, charge -1; SMILES CCCCCCCCCCCCCCCCCC(=O)OC[C@H](COP(=O)([O-])OC[C@H]([NH3+])C(=O)[O-])OC(=O)CCCCCCCCC(O)CCCCCCCC
- H2O [water]: CHEBI:15377; formula H2O, charge 0; SMILES O
- 1-octadecanoyl-sn-glycero-3-phosphoserine [1-stearoyl-sn-glycero-3-phosphoserine(1−)]: CHEBI:84467; formula C24H47NO9P, charge -1; SMILES CCCCCCCCCCCCCCCCCC(=O)OC[C@@H](O)COP(=O)([O-])OC[C@H]([NH3+])C(=O)[O-]
- 10-hydroxyoctadecanoate: CHEBI:143089; formula C18H35O3, charge -1; SMILES CCCCCCCCC(O)CCCCCCCCC(=O)[O-]
- H(+) [hydron]: CHEBI:15378; formula H, charge 1; SMILES [H+]
Reaction SMILES (left to right): CCCCCCCCCCCCCCCCCC(=O)OC[C@H](COP(=O)([O-])OC[C@H]([NH3+])C(=O)[O-])OC(=O)CCCCCCCCC(O)CCCCCCCC.[H]O[H]>>CCCCCCCCCCCCCCCCCC(=O)OC[C@@H](O)COP(=O)([O-])OC[C@H]([NH3+])C(=O)[O-].CCCCCCCCC(O)CCCCCCCCC(=O)[O-].[H+]
Status: approved, chemically balanced.

Enzymes curated in Swiss-Prot (8 proteins, 8 organisms):
- Homo sapiens (Human): ABHD12, Lysophosphatidylserine lipase ABHD12 (Q8N2K0; physiological direction left-to-right; experimental; PMID:30643283)
- Bos taurus (Bovine): ABHD12, Lysophosphatidylserine lipase ABHD12 (Q08DW9; by similarity)
- Danio rerio (Zebrafish) (Brachydanio rerio): abhd12, Lysophosphatidylserine lipase ABHD12 (Q08C93; by similarity)
- Gallus gallus (Chicken): ABHD12, Lysophosphatidylserine lipase ABHD12 (Q5ZIN0; by similarity)
- Macaca fascicularis (Crab-eating macaque) (Cynomolgus monkey): ABHD12, Lysophosphatidylserine lipase ABHD12 (Q4R766; by similarity)
- Mus musculus (Mouse): Abhd12, Lysophosphatidylserine lipase ABHD12 (Q99LR1; by similarity)
- Rattus norvegicus (Rat): Abhd12, Lysophosphatidylserine lipase ABHD12 (Q6AYT7; by similarity)
- Xenopus tropicalis (Western clawed frog) (Silurana tropicalis): abhd12, Lysophosphatidylserine lipase ABHD12 (B4F753; by similarity)

Literature: PMID:30643283

These participants make up RHEA:59368: 1-octadecanoyl-2-(10-hydroxyoctadecanoyl)-sn-glycero-3-phospho-L-serine + H2O = 1-octadecanoyl-sn-glycero-3-phosphoserine + 10-hydroxyoctadecanoate + H(+)
